Curated chemical-gene interactions, Comparative Toxicogenomics Database
Organism: organism not stated

Interactions in context:
- the compound binds to and results in decreased activity of TRPV1 protein (PMID 17585749, 21349818)

Compound: 3-(4-t-butylphenyl)-N-(2,3-dihydrobenzo(b)(1,4)dioxin-6-yl)acrylamide (MeSH C500530)
